Selenomethionine (cpd03163) in ModelSEED biochemistry

formula C5H11NO2Se, charge 0, mass 196.0; SMILES C[Se]CC[C@H]([NH3+])C(=O)[O-]; InChIKey RJFAYQIBOAGBLC-BYPYZUCNSA-N

Synonyms: (2S)-2-ammonio-4-(methylselanyl)butanoate; (2S)-2-azaniumyl-4-(methylselanyl)butanoate; L-Selenomethionine; L-selenomethionine; SeMet; selenium L-methionine; selenium methionine; seleno-L-methionine

KEGG C05335; MetaCyc SELENOMETHIONINE; ChEBI 62621; BiGG selmeth

Formed in:
- NH3 + 2-Oxobutyrate + Methaneselenol => H2O + Selenomethionine (rxn03263, EC 4.4.1.1, 4.4.1.11)
- 5-Methyltetrahydropteroyltri-L-glutamate + Selenohomocysteine => Tetrahydropteroyltri-L-glutamate + Selenomethionine (rxn16206, EC 2.1.1.13, 2.1.1.14)
- Dimethyl selenide => Selenomethionine (rxn21339)
- Selenocysteine <=> Selenomethionine (rxn21340)
- 5-Methyltetrahydropteroyltri-L-glutamate + Selenohomocysteine => Selenomethionine + tetrahydropteroyl tri-L-glutamate (rxn23136, EC 2.1.1.14)
- Selenide => Selenomethionine (rxn28172)
Consumed in:
- H2O + ATP + Selenomethionine => Phosphate + PPi + Se-Adenosylselenomethionine (rxn03264, EC 2.5.1.6)
- S-Adenosyl-L-methionine + Selenomethionine <=> S-Adenosyl-homocysteine + Se-Methylselenomethionine (rxn03265, EC 2.1.1.12)
- Selenomethionine <=> Selenomethionine se-oxide (rxn03266)
- ATP + 2 H+ + Selenomethionine + tRNA(Met) <=> PPi + AMP + Selenomethionyl-tRNA(Met) (rxn06781, EC 6.1.1.10)
- Selenomethionine <=> Selenohomocysteine + Activated methyl group (rxn06782)